A biosynthetic gene cluster
Organism: Dactylosporangium fulvum NRRL B-16292 (NCBI taxon 53359)
Biosynthetic class: PKS, Type I
Locus: CP073720.1, positions 6147788-6333514. Evidence linking the locus to the compound: Homology-based prediction [doi:10.1021/acs.jnatprod.2c00484]
Annotation: completeness unknown, quality questionable.

References: doi:10.1021/acs.jnatprod.2c00484

This cluster makes Dactylosporolide A, Dactylosporolide B, Dactylosporolide C (MIBiG BGC0003365).

Compounds
Dactylosporolide A: C42H74O14, 799.5079 Da; SMILES C[C@H]1[C@@](C[C@@H](O)CCCC(O[C@H](C[C@@H](O)[C@H](C)[C@@H](O)[C@@H](C)[C@@H](O)CC(C)C)[C@@H](C)/C=C/C=C/[C@@H](O)C[C@@H](O[C@@H]2O[C@H](C)[C@@H](O)[C@H](OC)C2)C3)=O)(O)O[C@H]3C[C@@H]1O; bioactivity: Antibiotic (antibacterial); structure evidence: NMR [doi:10.1021/acs.jnatprod.2c00484]; Mass spectrometry [doi:10.1021/acs.jnatprod.2c00484]; Other (Module-level knockout) [doi:10.1021/acs.jnatprod.2c00484]
Dactylosporolide B: C60H104O22, 1177.7019 Da; SMILES [C@@H]1([C@H](C)[C@]2(C[C@@H](O)CCCC([O@@]C([C@H](C=CC=C[C@@H](C[C@@H](CC(O2)C1)[O@@]C1C[C@@H](OC)[C@H](O)[C@@H](C)O1)O)C)C[C@@H]([C@H]([C@@H]([C@@H]([C@H](CC(C)C)[O@@]C1CC[C@@H]([O@]C2C[C@H](O)[C@@H]([O@]C3O[C@@H](C)[C@H](O)[C@@H](O)C3)[C@H](C)O2)[C@H](C)O1)C)O)C)O)=O)O)O; bioactivity: Antibiotic (antibacterial); structure evidence: NMR [doi:10.1021/acs.jnatprod.2c00484]; Mass spectrometry [doi:10.1021/acs.jnatprod.2c00484]; Other (Module-level knockout) [doi:10.1021/acs.jnatprod.2c00484]
Dactylosporolide C: C61H106O22, 1190.7176 Da; SMILES [C@@H]1([C@H](C)[C@]2(C[C@@H](O)CCCC([O@@]C([C@H](C=CC=C[C@@H](C[C@@H](CC(O2)C1)[O@@]C1C[C@@H](OC)[C@H](O)[C@@H](C)O1)O)C)C[C@@H]([C@H]([C@@H]([C@@H]([C@H](CC(C)C)[O@@]C1CC[C@@H]([O@]C2C[C@H](O)[C@@H]([O@]C3O[C@@H](C)[C@H](OC)[C@@H](O)C3)[C@H](C)O2)[C@H](C)O1)C)O)C)O)=O)O)O; bioactivity: Antibiotic (antibacterial) (tested, not observed); structure evidence: NMR [doi:10.1021/acs.jnatprod.2c00484]; Mass spectrometry [doi:10.1021/acs.jnatprod.2c00484]; Other (Module-level knockout) [doi:10.1021/acs.jnatprod.2c00484]